11beta-hydroxyandrost-4-ene-3,17-dione + NADPH + H(+) = 11beta,17beta-dihydroxyandrost-4-ene-3-one + NADP(+)
Rhea reaction RHEA:53488

Participants:
- 11beta-hydroxyandrost-4-ene-3,17-dione [11β-hydroxyandrost-4-ene-3,17-dione]: CHEBI:27967; formula C19H26O3, charge 0; SMILES C[C@]12CCC(=O)C=C1CC[C@@H]1[C@@H]2[C@@H](O)C[C@]2(C)C(=O)CC[C@@H]12
- NADPH [NADPH(4−)]: CHEBI:57783; formula C21H26N7O17P3, charge -4; SMILES NC(=O)C1=CN([C@@H]2O[C@H](COP(=O)([O-])OP(=O)([O-])OC[C@H]3O[C@@H](n4cnc5c(N)ncnc54)[C@H](OP(=O)([O-])[O-])[C@@H]3O)[C@@H](O)[C@H]2O)C=CC1
- H(+) [hydron]: CHEBI:15378; formula H, charge 1; SMILES [H+]
- 11beta,17beta-dihydroxyandrost-4-ene-3-one [11β-hydroxytestosterone]: CHEBI:81481; formula C19H28O3, charge 0; SMILES C[C@]12C[C@H](O)[C@H]3[C@@H](CCC4=CC(=O)CC[C@@]43C)[C@@H]1CC[C@@H]2O
- NADP(+) [NADP(3−)]: CHEBI:58349; formula C21H25N7O17P3, charge -3; SMILES NC(=O)c1ccc[n+]([C@@H]2O[C@H](COP(=O)([O-])OP(=O)([O-])OC[C@H]3O[C@@H](n4cnc5c(N)ncnc54)[C@H](OP(=O)([O-])[O-])[C@@H]3O)[C@@H](O)[C@H]2O)c1
Reaction SMILES (left to right): [H][C@@]12CCC3=CC(=O)CC[C@]3(C)[C@@]1([H])[C@@H](O)C[C@]1(C)C(=O)CC[C@@]21[H].NC(=O)C1=CN([C@@H]2O[C@H](COP(=O)([O-])OP(=O)([O-])OC[C@H]3O[C@@H](N4C=NC5=C4N=CN=C5N)[C@H](OP(=O)([O-])[O-])[C@@H]3O)[C@@H](O)[C@H]2O)C=CC1.[H+]>>[H][C@@]12CCC3=CC(=O)CC[C@]3(C)[C@@]1([H])[C@@H](O)C[C@]1(C)[C@@H](O)CC[C@@]21[H].NC(=O)C1=CC=C[N+]([C@@H]2O[C@H](COP(=O)([O-])OP(=O)([O-])OC[C@H]3O[C@@H](N4C=NC5=C4N=CN=C5N)[C@H](OP(=O)([O-])[O-])[C@@H]3O)[C@@H](O)[C@H]2O)=C1
Status: approved, chemically balanced.
Gene Ontology function: GO:0072582 17-beta-hydroxysteroid dehydrogenase (NADP+) activity
Specific form of: a 17beta-hydroxy steroid + NADP(+) = a 17-oxo steroid + NADPH + H(+) (RHEA:69284)

Enzymes curated in Swiss-Prot (4 proteins, 4 organisms):
- Danio rerio (Zebrafish) (Brachydanio rerio): hsd17b3, 17-beta-hydroxysteroid dehydrogenase type 3 (Q6QA32; physiological direction left-to-right; experimental; PMID:16216911)
- Homo sapiens (Human): HSD17B3, 17-beta-hydroxysteroid dehydrogenase type 3 (P37058; physiological direction left-to-right; experimental; PMID:16216911)
- Mus musculus (Mouse): Hsd17b3, 17-beta-hydroxysteroid dehydrogenase type 3 (P70385; physiological direction left-to-right; by similarity)
- Rattus norvegicus (Rat): Hsd17b3, 17-beta-hydroxysteroid dehydrogenase type 3 (O54939; physiological direction left-to-right; by similarity)

Literature: PMID:16216911
